Proposed mechanism between mTOR Signaling Pathway, Inhibitors and Photodynamic Therapy (PDT)
mTOR Signaling Pathway in Cancer Targets Photodynamic Therapy In Vitro. Sandra M. Ayuk, et al. Cells. 2019 May;8(5):431. PMC6563036, F3

Proposed mechanism between mTOR Signaling Pathway, Inhibitors and Photodynamic Therapy (PDT). PDT down-regulates AKT-mTOR pathway because of reactive oxygen species (ROS) production. 1. Photosensitizer is injected into a targeted tumor. 2. Laser light is emitted at a particular wavelength. 3. Cells become activated and release reactive oxygen species, which results to tissue destruction and cell death. Interaction with inhibitors phosphoinositide 3-kinase (I1), rapamycin (I2) and mTOR kinase (I3) to enhance cell death through the P13K/AKT-mTOR pathway.

Text mining of the figure suggests these Homo sapiens genes: PDK1, PTEN, TSC1, TSC2, DEPTOR, RICTOR, MLST8
